RHEA:30783: D-glyceraldehyde + NAD(+) + H2O = (R)-glycerate + NADH + 2 H(+)

Left side:
- D-glyceraldehyde: CHEBI:17378; formula C3H6O3, charge 0; SMILES O=C[C@H](O)CO
- NAD(+) [NAD(1−)]: CHEBI:57540; formula C21H26N7O14P2, charge -1; SMILES NC(=O)c1ccc[n+]([C@@H]2O[C@H](COP(=O)([O-])OP(=O)([O-])OC[C@H]3O[C@@H](n4cnc5c(N)ncnc54)[C@H](O)[C@@H]3O)[C@@H](O)[C@H]2O)c1
- H2O [water]: CHEBI:15377; formula H2O, charge 0; SMILES O
Right side:
- (R)-glycerate [D-glycerate]: CHEBI:16659; formula C3H5O4, charge -1; SMILES O=C([O-])[C@H](O)CO
- NADH [NADH(2−)]: CHEBI:57945; formula C21H27N7O14P2, charge -2; SMILES NC(=O)C1=CN([C@@H]2O[C@H](COP(=O)([O-])OP(=O)([O-])OC[C@H]3O[C@@H](n4cnc5c(N)ncnc54)[C@H](O)[C@@H]3O)[C@@H](O)[C@H]2O)C=CC1
- 2 x H(+) [hydron]: CHEBI:15378; formula H, charge 1; SMILES [H+]
Reaction SMILES (left to right): [H]C(=O)[C@H](O)CO.NC(=O)C1=CC=C[N+]([C@@H]2O[C@H](COP(=O)([O-])OP(=O)([O-])OC[C@H]3O[C@@H](N4C=NC5=C4N=CN=C5N)[C@H](O)[C@@H]3O)[C@@H](O)[C@H]2O)=C1.[H]O[H]>>O=C([O-])[C@H](O)CO.NC(=O)C1=CN([C@@H]2O[C@H](COP(=O)([O-])OP(=O)([O-])OC[C@H]3O[C@@H](N4C=NC5=C4N=CN=C5N)[C@H](O)[C@@H]3O)[C@@H](O)[C@H]2O)C=CC1.[H+].[H+]
Status: approved, chemically balanced.
Cross-references: Reactome R-HSA-6813749.4; KEGG R01752
Specific form of: D-glyceraldehyde + A + H2O = (R)-glycerate + AH2 + H(+) (RHEA:36047)

Enzymes curated in Swiss-Prot (10 proteins, 10 organisms):
- Homo sapiens (Human): ALDH1A1, Aldehyde dehydrogenase 1A1 (P00352; physiological direction left-to-right; experimental; PMID:23444097)
- Bos taurus (Bovine): ALDH1A1, Aldehyde dehydrogenase 1A1 (P48644; physiological direction left-to-right; by similarity)
- Equus caballus (Horse): ALDH1A1, Aldehyde dehydrogenase 1A1 (P15437; physiological direction left-to-right; by similarity)
- Gallus gallus (Chicken): ALDH1A1, Aldehyde dehydrogenase 1A1 (P27463; physiological direction left-to-right; by similarity)
- Macaca fascicularis (Crab-eating macaque) (Cynomolgus monkey): ALDH1A1, Aldehyde dehydrogenase 1A1 (Q8HYE4; physiological direction left-to-right; by similarity)
- Mesocricetus auratus (Golden hamster): ALDH1A1, Aldehyde dehydrogenase 1A1 (P86886; physiological direction left-to-right; by similarity)
- Mus musculus (Mouse): Aldh1a1, Aldehyde dehydrogenase 1A1 (P24549; physiological direction left-to-right; by similarity)
- Oryctolagus cuniculus (Rabbit): ALDH1A1, Aldehyde dehydrogenase 1A1 (Q8MI17; physiological direction left-to-right; by similarity)
- Ovis aries (Sheep): ALDH1A1, Aldehyde dehydrogenase 1A1 (P51977; physiological direction left-to-right; by similarity)
- Rattus norvegicus (Rat): Aldh1a1, Aldehyde dehydrogenase 1A1 (P51647; physiological direction left-to-right; by similarity)

Literature: PMID:23444097
